2-[(2'-methylsulfanyl)ethyl]maleate (cpd33422) in ModelSEED biochemistry

formula C7H8O4S, charge -2, mass 188.198; SMILES CSCC/C(=C/C(=O)[O-])C(=O)[O-]; InChIKey FCGNCJNTFRMBQY-PLNGDYQASA-L

Synonyms: (2Z)-2-[2-(methylsulfanyl)ethyl]but-2-enedioate; 2-(2-methylsulfanyl)ethylmaleate; 2-[(2'-methylthio)ethyl]maleate

MetaCyc CPD-19476; ChEBI 133499

Formed in:
- 2-(2'-Methylthio)ethylmalate <=> H2O + 2-[(2'-methylsulfanyl)ethyl]maleate (rxn46433)
Consumed in:
- H2O + 2-[(2'-methylsulfanyl)ethyl]maleate <=> 3-(2'-Methylthio)ethylmalate (rxn48196)